PR-toxin biosynthetic gene cluster (FunBGCs FBGC00463)

Organism: Penicillium roqueforti FM164
Core enzymes: TC (Class1)

Genes, in cluster order
- orf1 (PROQFM164_S02g001464; CDM31314.1; 340 aa, -): short-chain dehydrogenase/reductase ORF1
- ari1 (PROQFM164_S02g001465; CDM31315.1; 342 aa, -): terpene synthase ARI1
- orf3 (PROQFM164_S02g001466; CDM31316.1; 512 aa, +): FAD-linked oxidoreductase ORF3
- orf4 (PROQFM164_S02g001467; CDM31317.1; 329 aa, -): short-chain dehydrogenase/reductase ORF4
- orf5 (PROQFM164_S02g001468; CDM31318.1; 507 aa, -): cytochrome P450 monooxygenase ORF5
- orf6 (PROQFM164_S02g001469; CDM31319.1; 579 aa, -): cytochrome P450 monooxygenase ORF6
- orf7 (PROQFM164_S02g001470; CDM31320.1; 186 aa, +): hypothetical protein ORF7
- orf8 (PROQFM164_S02g001472; CDM31322.1; 471 aa, +): acetyltransferase ORF8
- orf9 (PROQFM164_S02g001473; CDM31323.1; 509 aa, -): cytochrome P450 monooxygenase ORF9
- orf10 (PROQFM164_S02g001474; CDM31324.1; 458 aa, +): transcription factor ORF10
- orf11 (PROQFM164_S02g001475; CDM31325.1; 480 aa, +): cytochrome P450 monooxygenase ORF11

References: PMID 27921136, doi:10.1007/s00253-016-7995-5